# Peroxisomal acyl-coenzyme A oxidase 1 (gene ACOX1, UniProt Q3SZP5, BMDBP00907)

Organism: Bos taurus
Type: enzyme
EC: 1.3.3.6
General function: Lipid transport and metabolism
Specific function: Catalyzes the desaturation of acyl-CoAs to 2-trans-enoyl-CoAs.

## Reactions
3a,7a-Dihydroxy-5b-cholestanoyl-CoA + Water => 3a,7a-Dihydroxy-5b-cholest-24-enoyl-CoA

## Associated metabolites
FAD

## Pathways
Bile Acid Biosynthesis (SMP0087236); Lipid metabolism; Peroxisomal fatty acid beta-oxidation